L-Methionine (R)-S-oxide (cpd14720) in ModelSEED biochemistry

formula C5H11NO3S, charge 0, mass 165.0; SMILES C[S@@](=O)CC[C@H]([NH3+])C(=O)[O-]; InChIKey QEFRNWWLZKMPFJ-ZXPFJRLXSA-N

Synonyms: (2S)-2-azaniumyl-4-[(R)-methylsulfinyl]butanoate; L-methionine-(R)-S-oxide; L-methionine-R-sulfoxide

KEGG C15998; MetaCyc CPD-8990; ChEBI 58773

Formed in:
- H2O + L-Methionine + trdox <=> trdrd + L-Methionine (R)-S-oxide (rxn07439, EC 1.8.4.14)
- H2O + L-Methionine + Ox-Thioredoxin <=> L-Methionine (R)-S-oxide + Red-Thioredoxin (rxn17272, EC 1.8.4.14)
- H2O2 + L-Methionine => H2O + L-Methionine (R)-S-oxide (rxn45491)
- H2O [inside] + ATP [inside] + L-Methionine (R)-S-oxide [outside] => ADP [inside] + Phosphate [inside] + H+ [inside] + L-Methionine (R)-S-oxide [inside] (rxn48146)
- H2O + L-Methionine + trdox <=> L-Methionine (R)-S-oxide + thioredoxin-dithiol (rxn49400)